UBP2
Saccharomyces cerevisiae S288C, Gene Ontology annotations (SGD)

Regulator gene: S000005650, ubiquitin-specific protease UBP2

Targets (1):
- RSP5 (S000000927), NEDD4 family E3 ubiquitin-protein ligase: target of cysteine-type deubiquitinase activity, direct assay, PMID 24069405; target of cysteine-type deubiquitinase activity, mutant phenotype, PMID 24069405
